Possible Homo sapiens genes, matched automatically to the figure's text: PAM, LRIT1, SHCBP1, KRAS, HRAS, NRAS, ADHFE1, CYP2B6

Caption: Commonly proposed biosynthetic pathway of rosmarinic acid (redrawn from Petersen et al., 2009 [24]) with structure of enzymes involved. PAL—phenylalanine ammonia lyase; C4H—cinnamic acid 4-hydroxylase; 4CL—4-coumaric acid CoA-ligase; TAT—tyrosine aminotransferase; HPPR—hydroxyphenylpyruvate reductase; RAS—hydroxycinnamoyl-CoA:hydroxyphenyllactate hydroxycinnamoyltransferase (rosmarinic acid synthase); 4C-pHPL 3H, 4C-pHPL 3′H—4-coumaroyl-4′-hydroxyphenyllactate 3/3′-hydroxylases; Caf-pHPL 3′H—caffeoyl-4′-hydroxyphenyllactate 3′-hydroxylase; 4C-DHPL 3H—4-coumaroyl-3′,4′-dihydroxyphenyllactate 3-hydroxylase. The abbreviations of the enzyme names in the rosmarinic acid biosynthetic pathway are marked in red, and those of the structural formulas are marked in green. The structures of the presented enzymes are downloaded from www.brenda-enzymes.org (accessed on 12 March 2025)
Paper: Rosmarinic Acid as Bioactive Compound: Molecular and Physiological Aspects of Biosynthesis with Future Perspectives. Dragana Jakovljević, et al. Cells. 2025 Jun;14(11). PMC12154477, F1
Pathway figure: Commonly proposed biosynthetic pathway of rosmarinic acid (redrawn from Petersen et al
